DLK1-human-bone remodeling
Organism: Homo sapiens
Type: Gene Ontology causal activity model

Activities:
1. signaling receptor activity
   part of: estrogen receptor signaling pathway [PMID 21308776]
   small-molecule activator (+): estradiol [PMID 21308776]
   negatively regulates (-) step 2 (DLK1 activity) [PMID 21308776]
2. activity of DLK1 [PMID 21308776]
   part of: positive regulation of osteoclast differentiation [PMID 21308776]; positive regulation of bone resorption [PMID 21308776]; regulation of bone remodeling [PMID 21308776]; negative regulation of ossification [PMID 21308776]; negative regulation of osteoblast differentiation [PMID 21308776]
3. positive regulation of osteoclast differentiation
   positively regulates (+) step 4 (osteoclast differentiation) [PMID 21308776]
4. osteoclast differentiation
   is causally upstream of step 6 (bone resorption) [PMID 21308776]
5. positive regulation of bone resorption
   positively regulates (+) step 6 (bone resorption) [PMID 21308776]
6. bone resorption
   part of: bone remodeling [PMID 21308776]
7. regulation of bone remodeling
   regulates bone remodeling [PMID 21308776]
8. negative regulation of ossification
   negatively regulates (-) step 11 (ossification) [PMID 21308776]
9. negative regulation of osteoblast differentiation
   negatively regulates (-) step 10 (osteoblast differentiation) [PMID 21308776]
10. osteoblast differentiation
   is causally upstream of step 11 (ossification) [PMID 21308776]
11. ossification
   part of: bone remodeling [PMID 21308776]

Gene products: DLK1